MNXR197092: reaction in the MetaNetX namespace

Reaction: cohumulone (MNXM1371303) + Acceptor (MNXM8975) + H2O (WATER) = a reduced two electron carrier (MNXM36) + O2 (MNXM735438) + deoxycohumulone (MNXM8552)
Not balanced or not checked.

The same reaction in each source database:
- ModelSEED rxn43670: O2 + deoxycohumulone + Donor-H2 = H2O + Acceptor + cohumulone
